Gluconeogenesis in Methylobacterium nodulans (strain LMG 21967 / CNCM I-2342 / ORS 2060)

Class: Carbohydrate biosynthesis

Member: Phosphoenolpyruvate carboxykinase (ATP), gene pckA (Mnod_5431), UniProt B8IMT2, EC 4.1.1.49
  oxaloacetate + ATP = phosphoenolpyruvate + ADP + CO2 [RHEA:18617]
  Cofactors: Mn(2+)
  Location: Cytoplasm
  Function: Involved in the gluconeogenesis. Catalyzes the conversion of oxaloacetate (OAA) to phosphoenolpyruvate (PEP) through direct phosphoryl transfer between the nucleoside triphosphate and OAA.
  Evidence for the pathway: by sequence model
